Relations of Homo sapiens USP17L9P in Comparative Toxicogenomics Database, through Pathway Commons

USP17L9P is affected by butanal [PMID 26079696]; cadmium atom [PMID 24376830]; copper(II) sulfate [PMID 19549813]; methylisothiazolinone [PMID 31629900]; propanal [PMID 26079696]; rigosertib [PMID 25580850].